Organism: Escherichia coli K-12 MG1655
General function: viral release from host cell

Gene Ontology
Function: cytolysis; viral release from host cell

Protein: Lysis protein S homolog from lambdoid prophage Qin (essQ, b1556, UniProt P77237)